# HPD deficiency
KEGG variant 3242v1, Homo sapiens
Type: 
Gene: HPD  4-hydroxyphenylpyruvate dioxygenase

Variations
- mutations; OmimVar: 609695

Networks
- Phenylalanine and tyrosine metabolism (nt06016)

Diseases
- Tyrosinemia (H00165)

References
- Ruetschi U et al. Mutations in the 4-hydroxyphenylpyruvate dioxygenase gene (HPD) in patients with tyrosinemia type III. Hum Genet 106:654-62 (2000) PMID:10942115
